A KEGG ortholog group

Pathways
- Th17 cell differentiation (map04659)
- Estrogen signaling pathway (map04915)
- Pathways in cancer (map05200)
- Transcriptional misregulation in cancer (map05202)
- Acute myeloid leukemia (map05221)

Diseases
- Acute promyelocytic leukemia (H02542)

Functional classification
- KEGG Orthology (KO) > Brite Hierarchies > Protein families: genetic information processing > Transcription factors
- KEGG Orthology (KO) > Brite Hierarchies > Protein families: signaling and cellular processes > Nuclear receptors
- Transcription factors > Eukaryotic type > Zinc finger > Cys4 thyroid hormone receptor-like
- Nuclear receptors > 1. Thyroid hormone like > 1B. Retinoic acid receptor (RAR)

The ortholog described above: retinoic acid receptor alpha
KEGG ortholog K08527
Symbol: RARA, NR1B1

Genes in model organisms
- Homo sapiens (human): RARA
- Mus musculus (house mouse): Rara
- Rattus norvegicus (rat): Rara
- Danio rerio (zebrafish): raraa, rarab

Cross-references
- GO: 0003708

References
- Giguere V et al. Identification of a receptor for the morphogen retinoic acid. Nature 330:624-9 (1987) PMID:2825036
- Parmar S and Tallman MS. Acute promyelocytic leukaemia:a review. Expert Opin Pharmacother 4:1379-92 (2003) doi:10.1517/14656566.4.8.1379
- Zelent A et al. Translocations of the RARalpha gene in acute promyelocytic leukemia. Oncogene 20:7186-203 (2001) doi:10.1038/sj.onc.1204766
